BRL 44408
organism not stated, Comparative Toxicogenomics Database, MeSH C072125

Interactions in context:
- BRL 44408 binds to and results in decreased activity of ADRA2A protein (PMID 11312645, 15265636, 19429072)
